MNXR163018: TNT nitroreductase 4 Hydroxylamino 2 6 dinitrotoluene

Reaction: 4 Hydroxylamino 2 6 dinitrotoluene + 2 NADP(+) + H2O = 2,4,6-trinitrotoluene + 2 NADPH
Not balanced or not checked.
Compounds:
- 4 Hydroxylamino 2 6 dinitrotoluene (MNXM1091955; biggM:4hadnt)
- NADP(+) (MNXM5; chebi:58349), C21H25N7O17P3, charge -3, SMILES NC(=O)C1=CC=C[N+]([C@@H]2O[C@H](COP(=O)([O-])OP(=O)([O-])OC[C@H]3O[C@@H](N4C=NC5=C4N=CN=C5N)[C@H](OP(=O)([O-])[O-])[C@@H]3O)[C@@H](O)[C@H]2O)=C1
- H2O (WATER; mnx:WATER), H2O, charge 0, SMILES [H]O[H]
- 2,4,6-trinitrotoluene (MNXM1094296; chebi:46053), C7H5N3O6, charge 0, SMILES CC1=C([N+](=O)[O-])C=C([N+](=O)[O-])C=C1[N+](=O)[O-]
- NADPH (MNXM738702; chebi:57783), C21H26N7O17P3, charge -4, SMILES NC(=O)C1=CN([C@@H]2O[C@H](COP(=O)([O-])OP(=O)([O-])OC[C@H]3O[C@@H](N4C=NC5=C4N=CN=C5N)[C@H](OP(=O)([O-])[O-])[C@@H]3O)[C@@H](O)[C@H]2O)C=CC1

The same reaction in each source database:
- BiGG TNTR1 (TNT nitroreductase 4 Hydroxylamino 2 6 dinitrotoluene): H2O H2O + 2 Nicotinamide adenine dinucleotide phosphate + 4 Hydroxylamino 2 6 dinitrotoluene = H+ + 2 Nicotinamide adenine dinucleotide phosphate - reduced + 2 4 6 Trinitrotoluene
